EC 5.6.1.7: chaperonin ATPase (BRENDA) (part 3 of 9)

Substrates and products:
- GroEL binds only one molecule of the model substrate Rubisco. In contrast, the capsid protein of bacteriophage T4, a natural GroEL substrate, can occupy both rings simultaneously. Each substrate induces distinct conformational changes in the GroEL chaperonin. Binding of Rubisco to the GroEL oligomer stabilizes the chaperonin complex significantly, whereas binding of one capsid protein does not have the same effect. Addition of a second capsid protein molecule to GroEL results in a similar stabilizing effect to that obtained after the binding of a single Rubisco. The binding of a single capsid polypeptide does not induce significant conformational changes in the GroEL trans ring, and hence the unoccupied GroEL ring remains accessible for a second capsid molecule; Escherichia coli [van Duijn 2006]
- GroEL interacts strongly with the enzyme rhodanese undergoing thermal unfolding at 43°C. The enzyme forms a binary complex. Active rhodanese (82%) could be recovered by releasing the enzyme from GroEL after the addition of several components, e.g. ATP and the co-chaperonin GroES. The inability to recover active enzyme at 43°C from the GroELrhodanese complex is not due to the disruption of the complex or aggregation of rhodanese, but rather to the partial loss of its ATPase activity and/or to the inability of rhodanese to be released from GroEL due to a conformational change; Escherichia coli [Melkani 2005]
- GroES-assisted refolding of unfolded zinc-cytochrome c takes place by a mechanism that is quite close to the Anfinsen Cage hypothesis for molecular chaperone activity. Even in the presence of ATP, GroEL/GroES-assisted refolding of ZnCyt c takes place at approximately half the rate of refolding of ZnCyt c alone. All forward rate enhancements or reductions could be accounted for in terms of thermodynamic coupling due to binding interactions between GroEL and unfolded protein substrates,driven by thermodynamic considerations. It is proposed that passive kinetic partitioning should be considered the core mechanism of the GroEL/GroES molecular chaperone machinery, wherein the core function is to bind unfolded protein substrates leading to a blockade of aggregation pathways and to increases in molecular flux through productive folding pathways; Escherichia coli [Jones 2006]
- PfCPN has almost no ADPase activity; Pyrococcus furiosus [Chen 2009]
- a novel spectroscopic assay through selectively labeling the C terminus of yeast actin with acrylodan and observe significant changes in the acrylodan fluorescence emission spectrum as actin is chemically unfolded and then refolded by the chaperonin. Variation in the polarity of the environment surrounding the fluorescent probe during the unfolding/folding processes allows to monitor actin as it folds on CCT; Saccharomyces cerevisiae [Stuart 2011]
- additional ATP-dependent protein refolding activity and suppression of rhodanese and luciferase thermal aggregation; Thermoplasma acidophilum [Hirai 2008]
- chaperonin completely inhibits spontaneous refoldings of several denatured proteins and suppresses aggregation upon dilution of the denaturant, refoldings resume upon ATP hydrolysis, with yields of active molecules and rates of folding notably higher than in spontaneous processes. Chaperonin prevents the irreversible inactivations at 90°C of several thermophilic enzymes by the binding of the denaturation intermediate, the timecourses of inactivations are unaffected and most activity is regained upon hydrolysis of ATP. Chaperonin completely prevents the formation of aggregates during thermal inactivation of chicken egg white lysozyme at 70°C, without affecting the rate of activity loss. ATP hydrolysis results in the recovery of most lytic activity; Saccharolobus solfataricus [Guagliardi 1994]
- enzyme catalyzes refolding of denatured malate dehydrogenase into the active form; Escherichia coli [Khor 2004]
- enzyme inhibits the spontaneous refolding of lactate dehydrogenase denatured with 6.4 M guanidine HCl. The addition of ATP does not enhance the degree of refolding; Sulfurisphaera tokodaii, Sulfurisphaera tokodaii 7 [Nakamura 1997]
- factors governing the substrate recognition by GroEL chaperone. The presence of single or multiple GroES mobile looplike hydrophobic patches in the amino acid sequence seems to be a foremost criterion for a protein to be recognized by GroEL. The hydrophobic region on the protein must also be exposed in its nonnative form so that it can interact with the peptide-binding region on the GroELs apical domain; Escherichia coli [Chaudhuri 2005]
- the apical GroEL domain (residues 191-376) binds cofactor non-native substrate protein, helices H (residues 233-243) and I (residues 255-267) of the apical domains expose multiple hydrophobic amino acids towards the ring center, forming a circular surface for the binding of a non- native substrate protein, GroEL/ES cycling in the presence of substrate, overview. The C-terminal Gly-Gly-Met repeat sequences are also required for accelerated folding; Escherichia coli [Hayer-Hartl 2016]
- the bound state of isotope-labeled human dihydrofolate reductase includes random coil conformations devoid of stable native-likle tertiary contacts and may be best described as a dynamic ensemble of randomly structured conformers; Escherichia coli [Horst 2005]
- the chaperonins GroEL and GroES are essential mediators of protein folding. GroEL binds nonnative protein, ATP, and GroES, generating a ternary complex in which protein folding occurs within the cavity capped by GroES; Thermus thermophilus [Shimamura 2004]
- the enzyme fails to refold rhodanese and does not interact with Escherichia coli GroES; Pseudomonas phage EL [Bracher 2020]
- the presence of non-native substrate protein alters the GroEL/ES reaction by shifting it from asymmetric to symmetric complexes. Substrate proteins are mutant maltose binding protein, Rhodospirillium rubrum ribulose-1,5-bisphosphat-carboxylase/-oxygenase, mitochondrial malate dehydrogenase, mitochondrial rhodanese, alpha-lactalbumin, and alpha-casein; Escherichia coli [Haldar 2015]
- the recombinant enzyme possesses ATPase activity and contributes to the refolding of recombinant MG PrpC protein; Mycoplasma gallisepticum, Mycoplasma gallisepticum Rlow [Tan 2015]
- the refolding of urea-denatured rhodanese is catalyzed by the wild-type enzyme, and also at low temperatures by oxidized GroEL, which contains increased exposed hydrophobic surfaces and retains its ability to hydrolyse ATP. Oxidized GroEL efficiently binds the urea-unfolded rhodanese at 4°C, without requiring excess amount of chaperonin relative to normal GroEL (i.e. non-oxidized). The loss of the ATPase activity of oxidized GroEL at 4°C prevents the release of rhodanese from the GroEL-rhodanese complex; Escherichia coli [Melkani 2012]
- when combined with enzyme beta subunits in the presence of Mg-ATP, only the alpha2 subunit (not alpha1) is able to form stable functional hetero-oligomers, which are capable of refolding denatured protein with native chloroplast co-chaperonins; Arabidopsis thaliana [Vitlin Gruber 2018]
- ADP + H2O + a folded polypeptide -> AMP + phosphate + an unfolded polypeptide (ADPase activity in presence of Co2+, Mn2+ or Mg2+, monomeric enzyme form); Thermoplasma acidophilum [Noi 2009]
- ADP + H2O + a folded polypeptide -> AMP + phosphate + an unfolded polypeptide (ADPase activity in presence of Co2+, almost no hydrolysis in presence of Mn2+ or Mg2+, monomeric enzyme form); Thermoplasma acidophilum [Noi 2009]
- ADP + phosphate + unfolded alpha-lactalbumin -> ATP + H2O + folded alpha-lactalbumin; Homo sapiens [Wang 2019]
- ADP + phosphate + unfolded human gamma-tubulin -> ATP + H2O + folded human gamma-tubulin; Bos taurus [Pouchucq 2018]
- ADP + phosphate + unfolded L-malate dehydrogenase -> ATP + H2O + folded L-malate dehydrogenase; Homo sapiens [Wang 2019]
- AMP + H2O -> adenosine + phosphate (AMPase activity in presence of Co2+, Mn2+ or Mg2+, monomeric enzyme form); Thermoplasma acidophilum [Noi 2009]
- AMP + H2O -> adenosine + phosphate (AMPase activity in presence of Co2+, almost no hydrolysis in presence of Mn2+ or Mg2+, monomeric enzyme form); Thermoplasma acidophilum [Noi 2009]
- ATP + H2O + a folded polypeptide -> ADP + phosphate + an unfolded polypeptide; Bacillus subtilis, Notothenia coriiceps, Escherichia coli, Sulfurisphaera tokodaii, Sulfurisphaera tokodaii 7, Saccharolobus solfataricus, Thermoplasma acidophilum, Saccharomyces cerevisiae [Endo 2006, Pucciarelli 2006, Khor 2004, Nakamura 1997, Guagliardi 1994, Chapman 2009, Tehver 2008, Noi 2009, Amit 2010, Illingworth 2011]
- ATP + H2O + a folded polypeptide -> ADP + phosphate + an unfolded polypeptide (60°C, assay at pH 7.0, 90 min, 0,12 mM released phosphate); Thermoplasma acidophilum [Hirai 2008]
- ATP + H2O + a folded polypeptide -> ADP + phosphate + an unfolded polypeptide (ATP hydrolysis has a dual role in group II chaperonin function, promoting both lid closure and release of the substrate into the cavity. Importantly, both events must occur for successful substrate folding. An alternate model for group II chaperonin function is suggested, whereby folding relies on the release of the substrate into a unique chemical environment within the closed chamber); Methanococcus maripaludis [Douglas 2011]
- ATP + H2O + a folded polypeptide -> ADP + phosphate + an unfolded polypeptide (ATP hydrolysis is not essentially required for protein folding, i.e. chaperone activity of Mm-cpn); Methanococcus maripaludis [Kusmierczyk 2003a]
- ATP + H2O + a folded polypeptide -> ADP + phosphate + an unfolded polypeptide (ATP is an allosteric ligand for GroEL, its binding promoting both cooperative (intra-ring) and anti-cooperative (inter-ring) actions. ATP serves as a substrate, undergoing hydrolysis during the reaction cycle to promote a unidirectional advance of the machine. Inter-ring contacts in the ATPase cycle, modeling, overview); Escherichia coli [Saibil 2013]
- ATP + H2O + a folded polypeptide -> ADP + phosphate + an unfolded polypeptide (ATPase-dependent folding of the cytoskeletal protein actin); Saccharomyces cerevisiae [McCormack 2009]
- ATP + H2O + a folded polypeptide -> ADP + phosphate + an unfolded polypeptide (GroEL is an ATP-driven macromolecular machine. GroEL and its bound cofactor GroES undergo an ATP-regulated interaction cycle that serves to close and open the folding cage. In the asymmetric reaction mode, only one ring of GroEL is GroES bound and the two rings function sequentially, coupled by negative allostery. In the symmetric mode, both GroEL rings are GroES bound and are folding active simultaneously. GroEL:GroES stoichiometry calculation: symmetric GroEL:GroES2 complexes are substantially populated only in the presence of non-foldable model proteins, such as alpha-lactalbumin and alpha-casein, which overstimulate the GroEL ATPase and uncouple the negative GroEL inter-ring allostery. In contrast, asymmetric complexes are dominant both in the absence of substrate and in the presence of foldable substrate proteins. Upon binding of ATP to GroEL, GroES caps the GroEL ring that holds the substrate (cis-ring), resulting in its displacement into an enclosed chamber large enough for proteins up to 60 kDa); Escherichia coli [Haldar 2015]
- ATP + H2O + a folded polypeptide -> ADP + phosphate + an unfolded polypeptide (GroEL, non-native protein, and GroES undergo ATP-regulated binding and release cycles); Escherichia coli [Hayer-Hartl 2016]
- ATP + H2O + a folded polypeptide -> ADP + phosphate + an unfolded polypeptide (Mm-cpn also hydrolyzes with slightly weaker activity CTP, UTP and GTP); Methanococcus maripaludis [Kusmierczyk 2003b]
- ATP + H2O + a folded polypeptide -> ADP + phosphate + an unfolded polypeptide (P22 tail spike protein, interacts with GroEL and gets released by action of nucleotide alone); Escherichia coli [Chaudhuri 2009]
- ATP + H2O + a folded polypeptide -> ADP + phosphate + an unfolded polypeptide (Pf Cpn binds specifically to denatured lysozyme. ATP addition results in protection of lysozyme from aggregation and inactivation at 100°C. While complexed to heat inactivated lysozyme, Pf Cpn shows enhanced ATPase activity); Pyrococcus furiosus [Luo 2009]
- ATP + H2O + a folded polypeptide -> ADP + phosphate + an unfolded polypeptide (RUBISCO, requires GroEL, co-chaperonin GroES and ATP for complete folding); Escherichia coli [Chaudhuri 2009]
- ATP + H2O + a folded polypeptide -> ADP + phosphate + an unfolded polypeptide (a phosphorylated intermediate of enzyme exists during hydrolysis); Saccharolobus solfataricus [Knapp 1994]
- ATP + H2O + a folded polypeptide -> ADP + phosphate + an unfolded polypeptide (aconitase, requires GroEL, co-chaperonin GroES and ATP for complete folding); Escherichia coli [Chaudhuri 2009]
- ATP + H2O + a folded polypeptide -> ADP + phosphate + an unfolded polypeptide (assay at 24°C); Escherichia coli, Tequatrovirus T4 [Clare 2009]
- ATP + H2O + a folded polypeptide -> ADP + phosphate + an unfolded polypeptide (assay at pH 7.4, 23°C, 5 min); Escherichia coli [Chapman 2008]
- ATP + H2O + a folded polypeptide -> ADP + phosphate + an unfolded polypeptide (beta-galactosidase, bind transiently to GroEL and probably doesn´t require ATP and GroES); Escherichia coli [Chaudhuri 2009]
- ATP + H2O + a folded polypeptide -> ADP + phosphate + an unfolded polypeptide (chaperonin activity in protecting lysozyme from heat-induced inactivation); Pyrococcus furiosus [Chen 2009]
- ATP + H2O + a folded polypeptide -> ADP + phosphate + an unfolded polypeptide (chimeric fluorescent protein CYPet-YPet, assay at pH 7.5, 25°C); Escherichia coli BL21 [BRENDA reference 699544]
- ATP + H2O + a folded polypeptide -> ADP + phosphate + an unfolded polypeptide (decarboxylase component E1, requires GroEL, co-chaperonin GroES and ATP for complete folding); Escherichia coli [Chaudhuri 2009]
- ATP + H2O + a folded polypeptide -> ADP + phosphate + an unfolded polypeptide (dependent on protein if ATP release substrate from GroEL or if complete chaperonin system GroEL-GroES and ATP is required); Escherichia coli [Chaudhuri 2009]
- ATP + H2O + a folded polypeptide -> ADP + phosphate + an unfolded polypeptide (folding of green fluorescent protein, 50°C, assay at pH 7.0); Thermoplasma acidophilum [Hirai 2008]
- ATP + H2O + a folded polypeptide -> ADP + phosphate + an unfolded polypeptide (folding of green fluorescent protein, assay at 60°C, 10 min); Thermococcus sp., Thermococcus sp. KS-1 [Kanzaki 2008]
- ATP + H2O + a folded polypeptide -> ADP + phosphate + an unfolded polypeptide (folding of malate dehydrogenase, 50°C, assay at pH 7.0); Thermoplasma acidophilum [Hirai 2008]
- ATP + H2O + a folded polypeptide -> ADP + phosphate + an unfolded polypeptide (folding of the model substrate HippelLindau tumor suppressor protein VHL in an ATP-dependent manner. Heterogeneity of the action of GroES/EL on a bound polypeptide substrate might arise from the random nature of the specific binding to the various identical subunits of GroEL, and might help explain why multiple rounds of binding and hydrolysis are required for some chaperonin substrates); Escherichia coli [Kim 2010]
- ATP + H2O + a folded polypeptide -> ADP + phosphate + an unfolded polypeptide (green fluorescent protein, requires GroEL, co-chaperonin GroES and ATP for complete folding); Escherichia coli [Chaudhuri 2009]
- ATP + H2O + a folded polypeptide -> ADP + phosphate + an unfolded polypeptide (high affinity in taut state); Escherichia coli, Escherichia coli JM105 [Grason 2008]
- ATP + H2O + a folded polypeptide -> ADP + phosphate + an unfolded polypeptide (malate dehydrogenase); Escherichia coli [Chaudhuri 2009]
- ATP + H2O + a folded polypeptide -> ADP + phosphate + an unfolded polypeptide (maltodextrin glucosidase, requires GroEL, co-chaperonin GroES and ATP for complete folding); Escherichia coli [Chaudhuri 2009]
- ATP + H2O + a folded polypeptide -> ADP + phosphate + an unfolded polypeptide (optimal functionality of MmGroEL/GroES and its ability to encapsulate larger proteins, such as malate dehydrogenase, requires the presence of ammonium sulfate in vitro); Methanosarcina mazei [Figueiredo 2004]
- ATP + H2O + a folded polypeptide -> ADP + phosphate + an unfolded polypeptide (phytochrome photoreceptor, interacts with GroEL and gets released by action of nucleotide alone); Escherichia coli [Chaudhuri 2009]
- ATP + H2O + a folded polypeptide -> ADP + phosphate + an unfolded polypeptide (rhodanese); Escherichia coli [Chapman 2008, Chaudhuri 2009]
- ATP + H2O + a folded polypeptide -> ADP + phosphate + an unfolded polypeptide (strong binding peptide); Escherichia coli [Li 2009]
- ATP + H2O + a folded polypeptide -> ADP + phosphate + an unfolded polypeptide (strong binding peptide W2DP6V); Escherichia coli [Li 2009]
- ATP + H2O + a folded polypeptide -> ADP + phosphate + an unfolded polypeptide (structures of a group II chaperonin in both open (nucleotide-free) and closed (ATP-induced) states at unprecedented resolutions by single particle cryo-EM and computational modeling reveals that in group II chaperonins the key structural rearrangements leading from the open to closed state are completely different from those found in group I chaperonins, despite structural similarities between the groups); Methanococcus maripaludis [Zhang 2010]
- ATP + H2O + a folded polypeptide -> ADP + phosphate + an unfolded polypeptide (the GroEL/GroES protein folding chamber is formed and dissociated by ATP binding and hydrolysis. ATP hydrolysis in the GroES-bound (cis) ring gates entry of ATP into the opposite unoccupied trans ring, which allosterically ejects cis ligands. ADP release from the cis ring is not the rate-limiting step of the GroEL/GroES reaction cycle); Escherichia coli [Tyagi 2010]
- ATP + H2O + a folded polypeptide -> ADP + phosphate + an unfolded polypeptide (the chaperonin heterooligomer Cpnab (containing both alpha and beta in the alternate order) protects citrate synthase from thermal aggregation, promotes the folding of acid-denatured Green fluorescence protein in an ATP-dependent manner, and exhibits an ATP-dependent conformational change); Thermococcus sp. JCM 11816, Thermococcus sp., Thermococcus sp. KS-1 [Sahlan 2009]
- ATP + H2O + a folded polypeptide -> ADP + phosphate + an unfolded polypeptide (the equilibrium and kinetics of MgATP2- binding to GroEL mutant Y485W is studied via isothermal titration calorimetry (ITC) and stopped-flow fluorescence spectroscopy. Comparison of the kinetics in the absence and presence of K+ clearly demonstrate that the first fluorescence-increasing phase corresponds to bimolecular MgATP2- binding to GroEL); Escherichia coli [Chen 2011]
- ATP + H2O + a folded polypeptide -> ADP + phosphate + an unfolded polypeptide (the structure of an archaeal group II chaperonin in its prehydrolysis ATP-bound state at subnanometer resolution using single particle cryo-electron microscopyis reported. Structural comparison of Mm-cpn in ATP-free, ATP-bound, and ATP-hydrolysis states reveals that ATP binding alone causes the chaperonin to close slightly with a 45° counterclockwise rotation of the apical domain. The subsequent ATP hydrolysis drives each subunit to rock toward the folding chamber and to close the lid completely); Methanococcus maripaludis [Zhang 2011]
- ATP + H2O + folded 5(6)-carboxytetramethylrhodamine-tagged bacteriorhodopsin peptide -> ADP + phosphate + unfolded 5(6)-carboxytetramethylrhodamine-tagged bacteriorhodopsin peptide (i.e. 5(6)-carboxytetramethylrhodamine-KKAITTLVPAIAFTMYLSMLLKK); Escherichia coli [Wang 2018]
- ATP + H2O + folded aldohexose dehydrogenase -> ADP + phosphate + unfolded aldohexose dehydrogenase; Thermoplasma acidophilum [Shoemark 2018]
- ATP + H2O + folded CF1gamma polypeptide -> ADP + phosphate + unfolded CF1gamma polypeptide; Arabidopsis thaliana [Mao 2015]
- ATP + H2O + folded indole-3-glycerol-phosphate synthase -> ADP + phosphate + unfolded indole-3-glycerol-phosphate synthase; Thermococcus kodakarensis, Thermococcus kodakarensis KU216 [Gao 2015]
- ATP + H2O + folded malate dehydrogenase -> ADP + phosphate + unfolded malate dehydrogenase; Chlamydia trachomatis, Chlamydia trachomatis L2 434/Bu, Carboxydothermus hydrogenoformans [Illingworth 2017, An 2017]
- ATP + H2O + folded phosphate-binding protein -> ADP + phosphate + unfolded phosphate-binding protein; Saccharomyces cerevisiae [Korobko 2016]
- ATP + H2O + folded rhamnose dehydrogenase -> ADP + phosphate + unfolded rhamnose dehydrogenase; Thermoplasma acidophilum [Shoemark 2018]
- CTP + H2O + a folded polypeptid -> CDP + phosphate + an unfolded polypeptide; Thermoplasma acidophilum [Noi 2009]
- CTP + H2O + a folded polypeptide -> CDP + phosphate + an unfolded polypeptide; Thermoplasma acidophilum [Noi 2009]
- CTP + H2O + a folded polypeptide -> CDP + phosphate + an unfolded polypeptide (5 mM Mg2+, 90 min, 0.1 mM released phosphate); Thermoplasma acidophilum [Hirai 2008]
- GTP + H2O + a folded polypeptide -> GDP + phosphate + an unfolded polypeptide; Thermoplasma acidophilum [Noi 2009]
- GTP + H2O + a folded polypeptide -> GDP + phosphate + an unfolded polypeptide (5 mM Mg2+, 0.07 mM released phosphate after 90 min); Thermoplasma acidophilum [Hirai 2008]
- IDP + H2O + a folded polypeptide -> IMP + phosphate + an unfolded polypeptide; Thermoplasma acidophilum [Noi 2009]
- ITP + H2O + a folded polypeptide -> IDP + phosphate + an unfolded polypeptide; Thermoplasma acidophilum [Noi 2009]
- UTP + H2O + a folded polypeptide -> UDP + phosphate + an unfolded polypeptide; Thermoplasma acidophilum [Noi 2009]
- UTP + H2O + a folded polypeptide -> UDP + phosphate + an unfolded polypeptide (5 mM Mg2+, 90 min, 0.11 mM released phosphate); Thermoplasma acidophilum [Hirai 2008]

References:
[Kusmierczyk 2003a] Kusmierczyk, A.R.; Martin, J. Nucleotide-dependent protein folding in the type II chaperonin from the mesophilic archaeon Methanococcus maripaludis (2003), Biochem. J., 371, 669-673.
[Kusmierczyk 2003b] Kusmierczyk, A.R.; Martin, J. Nested cooperativity and salt dependence of the ATPase activity of the archaeal chaperonin Mm-cpn (2003), FEBS Lett., 547, 201-204.
[Endo 2006] Endo, A.; Sasaki, M.; Maruyama, A.; Kurusu, Y. Temperature adaptation of Bacillus subtilis by chromosomal groEL replacement (2006), Biosci. Biotechnol. Biochem., 70, 2357-2362.
[Chaudhuri 2005] Chaudhuri, T.K.; Gupta, P. Factors governing the substrate recognition by GroEL chaperone: a sequence correlation approach (2005), Cell Stress Chaperones, 10, 24-36.
[Pucciarelli 2006] Pucciarelli, S.; Parker, S.K.; Detrich, H.W.; Melki, R. Characterization of the cytoplasmic chaperonin containing TCP-1 from the Antarctic fish Notothenia coriiceps (2006), Extremophiles, 10, 537-549.
[Melkani 2005] Melkani, G.C.; Zardeneta, G.; Mendoza, J.A. On the chaperonin activity of GroEL at heat-shock temperature (2005), Int. J. Biochem. Cell Biol., 37, 1375-1385.
[van Duijn 2006] van Duijn, E.; Simmons, D.A.; van den Heuvel, R.H.; Bakkes, P.J.; van Heerikhuizen, H.; Heeren, R.M.; Robinson, C.V.; van der Vies, S.M.; Heck, A.J. Tandem mass spectrometry of intact GroEL-substrate complexes reveals substrate-specific conformational changes in the trans ring (2006), J. Am. Chem. Soc., 128, 4694-4702.
[Figueiredo 2004] Figueiredo, L.; Klunker, D.; Ang, D.; Naylor, D.J.; Kerner, M.J.; Georgopoulos, C.; Hartl, F.U.; Hayer-Hartl, M. Functional characterization of an archaeal GroEL/GroES chaperonin system: significance of substrate encapsulation (2004), J. Biol. Chem., 279, 1090-1099.
[Khor 2004] Khor, H.K.; Fisher, M.T.; Schoeneich, C. Potential role of methionine sulfoxide in the inactivation of the chaperone GroEL by hypochlorous acid (HOCl) and peroxynitrite(ONOO-) (2004), J. Biol. Chem., 279, 19486-19493.
[Jones 2006] Jones, H.; Preuss, M.; Wright, M.; Miller, A.D. The mechanism of GroEL/GroES folding/refolding of protein substrates revisited (2006), Org. Biomol. Chem., 4, 1223-1235.
[Horst 2005] Horst, R.; Bertelsen, E.B.; Fiaux, J.; Wider, G.; Horwich, A.L.; Wuethrich, K. Direct NMR observation of a substrate protein bound to the chaperonin GroEL (2005), Proc. Natl. Acad. Sci. USA, 102, 12748-12753.
[Shimamura 2004] Shimamura, T.; Koike-Takeshita, A.; Yokoyama, K.; Masui, R.; Murai, N.; Yoshida, M.; Taguchi, H.; Iwata, S. Crystal structure of the native chaperonin complex from Thermus thermophilus revealed unexpected asymmetry at the cis-cavity (2004), Structure, 12, 1471-1480.
[Nakamura 1997] Nakamura, N.; Taguchi, H.; Ishii, N.; Yoshida, M.; Suzuki, M.; Endo, I.; Miura, K.; Yohda, M. Purification and molecular cloning of the group II chaperonin from the acidothermophilic archaeon, Sulfolobus sp. strain 7 (1997), Biochem. Biophys. Res. Commun., 236, 727-732.
[Knapp 1994] Knapp, S.; Schmidt-Krey, I.; Hebert, H.; Bergman, T.; Jörnvall, H.; Ladenstein, R. The molecular chaperonin TF55 from the thermophilic archaeon Sulfolobus solfataricus. A biochemical and structural characterization (1994), J. Mol. Biol., 242, 397-407.
[Guagliardi 1994] Guagliardi, A.; Cerchia, L.; Bartolucci, S.; Rossi, M. The chaperonin from the archaeon Sulfolobus solfataricus promotes correct refolding and prevents thermal denaturation in vitro (1994), Protein Sci., 3, 1436-1443.
[Chapman 2009] Chapman, E.; Farr, G.W.; Furtak, K.; Horwich, A.L. A small molecule inhibitor selective for a variant ATP-binding site of the chaperonin GroEL (2009), Bioorg. Med. Chem. Lett., 19, 811-813.
[Hirai 2008] Hirai, H.; Noi, K.; Hongo, K.; Mizobata, T.; Kawata, Y. Functional characterization of the recombinant group II chaperonin alpha from Thermoplasma acidophilum (2008), J. Biochem., 143, 505-515.
[Kanzaki 2008] Kanzaki, T.; Iizuka, R.; Takahashi, K.; Maki, K.; Masuda, R.; Sahlan, M.; Yebenes, H.; Valpuesta, J.M.; Oka, T.; Furutani, M.; Ishii, N.; Kuwajima, K.; Yohda, M. Sequential action of ATP-dependent subunit conformational change and interaction between helical protrusions in the closure of the built-in lid of group II chaperonins (2008), J. Biol. Chem., 283, 34773-34784.
[Li 2009] Li, Y.; Gao, X.; Chen, L. GroEL Recognizes an amphipathic helix and binds to the hydrophobic side (2009), J. Biol. Chem., 284, 4324-4331.
[Tehver 2008] Tehver, R.; Thirumalai, D. Kinetic model for the coupling between allosteric transitions in GroEL and substrate protein folding and aggregation (2008), J. Mol. Biol., 377, 1279-1295.
[BRENDA reference 699544] BRENDA reference 699544 
[Clare 2009] Clare, D.K.; Bakkes, P.J.; van Heerikhuizen, H.; van der Vies, S.M.; Saibil, H.R. Chaperonin complex with a newly folded protein encapsulated in the folding chamber (2009), Nature, 457, 107-110.
[Grason 2008] Grason, J.P.; Gresham, J.S.; Lorimer, G.H. Setting the chaperonin timer: a two-stroke, two-speed, protein machine (2008), Proc. Natl. Acad. Sci. USA, 105, 17339-17344.
[Chapman 2008] Chapman, E.; Farr, G.W.; Fenton, W.A.; Johnson, S.M.; Horwich, A.L. Requirement for binding multiple ATPs to convert a GroEL ring to the folding-active state (2008), Proc. Natl. Acad. Sci. USA, 105, 19205-19210.
[Chaudhuri 2009] Chaudhuri, T.K.; Verma, V.K.; Maheshwari, A. GroEL assisted folding of large polypeptide substrates in Escherichia coli: Present scenario and assignments for the future (2009), Prog. Biophys. Mol. Biol., 99, 42-50.
[Luo 2009] Luo, H.; Laksanalamai, P.; Robb, F.T. An exceptionally stable group II chaperonin from the hyperthermophile Pyrococcus furiosus (2009), Arch. Biochem. Biophys., 486, 12-18.
[Noi 2009] Noi, K.; Hirai, H.; Hongo, K.; Mizobata, T.; Kawata, Y. A potentially versatile nucleotide hydrolysis activity of group II chaperonin monomers from Thermoplasma acidophilum (2009), Biochemistry, 48, 9405-9415.
[Chen 2009] Chen, H.Y.; Tan, X.L.; Lu, J.; Zhang, C.X.; Zhang, Y.; Yang, S.L. Characterization of ATPase activity of class II chaperonin from the hyperthermophilic archaeon Pyrococcus furiosus (2009), Biotechnol. Lett., 31, 1753-1758.
[Sahlan 2009] Sahlan, M.; Kanzaki, T.; Yohda, M. Construction and characterization of the hetero-oligomer of the group II chaperonin from the hyperthermophilic archaeon, Thermococcus sp. strain KS-1 (2009), Extremophiles, 13, 437-445.
[McCormack 2009] McCormack, E.A.; Altschuler, G.M.; Dekker, C.; Filmore, H.; Willison, K.R. Yeast phosducin-like protein 2 acts as a stimulatory co-factor for the folding of actin by the chaperonin CCT via a ternary complex (2009), J. Mol. Biol., 391, 192-206.
[Amit 2010] Amit, M.; Weisberg, S.J.; Nadler-Holly, M.; McCormack, E.A.; Feldmesser, E.; Kaganovich, D.; Willison, K.R.; Horovitz, A. Equivalent mutations in the eight subunits of the chaperonin CCT produce dramatically different cellular and gene expression phenotypes (2010), J. Mol. Biol., 401, 532-543.
[Kim 2010] Kim, S.Y.; Miller, E.J.; Frydman, J.; Moerner, W.E. Action of the chaperonin GroEL/ES on a non-native substrate observed with single-molecule FRET (2010), J. Mol. Biol., 401, 553-563.
[Zhang 2010] Zhang, J.; Baker, M.L.; Schroeder, G.F.; Douglas, N.R.; Reissmann, S.; Jakana, J.; Dougherty, M.; Fu, C.J.; Levitt, M.; Ludtke, S.J.; Frydman, J.; Chiu, W. Mechanism of folding chamber closure in a group II chaperonin (2010), Nature, 463, 379-383.
[Douglas 2011] Douglas, N.R.; Reissmann, S.; Zhang, J.; Chen, B.; Jakana, J.; Kumar, R.; Chiu, W.; Frydman, J. Dual action of ATP hydrolysis couples lid closure to substrate release into the group II chaperonin chamber (2011), Cell, 144, 240-252.
[Tyagi 2010] Tyagi, N.K.; Fenton, W.A.; Horwich, A.L. ATP-triggered ADP release from the asymmetric chaperonin GroEL/GroES/ADP7 is not the rate-limiting step of the GroEL/GroES reaction cycle (2010), FEBS Lett., 584, 951-953.
[Stuart 2011] Stuart, S.F.; Leatherbarrow, R.J.; Willison, K.R. A two-step mechanism for the folding of actin by the yeast cytosolic chaperonin (2011), J. Biol. Chem., 286, 178-184.
[Illingworth 2011] Illingworth, M.; Ramsey, A.; Zheng, Z.; Chen, L. Stimulating the substrate folding activity of a single ring GroEL variant by modulating the cochaperonin GroES (2011), J. Biol. Chem., 286, 30401-30408.
[Chen 2011] Chen, J.; Makabe, K.; Nakamura, T.; Inobe, T.; Kuwajima, K. Dissecting a bimolecular process of MgATP2- binding to the chaperonin GroEL (2011), J. Mol. Biol., 410, 343-356.
[Zhang 2011] Zhang, J.; Ma, B.; DiMaio, F.; Douglas, N.R.; Joachimiak, L.A.; Baker, D.; Frydman, J.; Levitt, M.; Chiu, W. Cryo-EM structure of a group II chaperonin in the prehydrolysis ATP-bound state leading to lid closure (2011), Structure, 19, 633-639.
[Tan 2015] Tan, L.; Hu, M.; Yu, S.; Wang, X.; Lu, F.; Liu, F.; Qiu, X.; Song, C.; Sun, Y.; Ding, C. Characterization of the chaperonin GroEL in Mycoplasma gallisepticum (2015), Arch. Microbiol., 197, 235-244.
[Melkani 2012] Melkani, G.C.; Sielaff, R.; Zardeneta, G.; Mendoza, J.A. Interaction of oxidized chaperonin GroEL with an unfolded protein at low temperatures (2012), Biosci. Rep., 32, 299-303.
[Saibil 2013] Saibil, H.R.; Fenton, W.A.; Clare, D.K.; Horwich, A.L. Structure and allostery of the chaperonin GroEL (2013), J. Mol. Biol., 425, 1476-1487.
[Haldar 2015] Haldar, S.; Gupta, A.J.; Yan, X.; Milicic, G.; Hartl, F.U.; Hayer-Hartl, M. Chaperonin-assisted protein folding: relative population of asymmetric and symmetric GroEL:GroES complexes (2015), J. Mol. Biol., 427, 2244-2255.
[Hayer-Hartl 2016] Hayer-Hartl, M.; Bracher, A.; Hartl, F.U. The GroEL-GroES chaperonin machine: a nano-cage for protein folding (2016), Trends Biochem. Sci., 41, 62-76.
[Shoemark 2018] Shoemark, D.K.; Sessions, R.B.; Brancaccio, A.; Bigotti, M.G. Intraring allostery controls the function and assembly of a hetero-oligomeric class II chaperonin (2018), FASEB J., 32, 2223-2234 .
[Gao 2015] Gao, L.; Imanaka, T.; Fujiwara, S. A mutant chaperonin that is functional at lower temperatures enables hyperthermophilic archaea to grow under cold-stress conditions (2015), J. Bacteriol., 197, 2642-2652 .
[Illingworth 2017] Illingworth, M.; Hooppaw, A.J.; Ruan, L.; Fisher, D.J.; Chen, L. Biochemical and genetic analysis of the Chlamydia GroEL chaperonins (2017), J. Bacteriol., 199, e00844-16 .
[Korobko 2016] Korobko, I.; Nadler-Holly, M.; Horovitz, A. Transient kinetic analysis of ATP hydrolysis by the CCT/TRiC chaperonin (2016), J. Mol. Biol., 428, 4520-4527 .
[An 2017] An, Y.J.; Rowland, S.E.; Na, J.H.; Spigolon, D.; Hong, S.K.; Yoon, Y.J.; Lee, J.H.; Robb, F.T.; Cha, S.S. Structural and mechanistic characterization of an archaeal-like chaperonin from a thermophilic bacterium (2017), Nat. Commun., 8, 827 .
[Mao 2015] Mao, J.; Chi, W.; Ouyang, M.; He, B.; Chen, F.; Zhang, L. PAB is an assembly chaperone that functions downstream of chaperonin 60 in the assembly of chloroplast ATP synthase coupling factor 1 (2015), Proc. Natl. Acad. Sci. USA, 112, 4152-4157 .
[Wang 2018] Wang, X.; Chen, H.; Lu, X.; Chi, H.; Li, S.; Huang, F. Probing the interaction mechanisms between transmembrane peptides and the chaperonin GroEL with fluorescence anisotropy (2018), Spectrochim. Acta A.Mol. Biomol. Spectrosc., 194, 1-7 .
[Pouchucq 2018] Pouchucq, L.; Lobos-Ruiz, P.; Araya, G.; Valpuesta, J.M.; Monasterio, O. The chaperonin CCT promotes the formation of fibrillar aggregates of gamma-tubulin (2018), Biochim. Biophys. Acta Proteins Proteom., 1866, 519-526.
[Vitlin Gruber 2018] Vitlin Gruber, A.; Vugman, M.; Azem, A.; Weiss, C.E. Reconstitution of pure chaperonin hetero-oligomer preparations in vitro by temperature modulation (2018), Front. Mol. Biosci., 5, 5-5.
[Bracher 2020] Bracher, A.; Paul, S.S.; Wang, H.; Wischnewski, N.; Hartl, F.U.; Hayer-Hartl, M. Structure and conformational cycle of a bacteriophage-encoded chaperonin (2020), PLoS ONE, 15, e0230090.
[Wang 2019] Wang, J.; Enriquez, A.S.; Li, J.; Rodriguez, A.; Holguin, B.; Von Salzen, D.; Bhatt, J.M.; Bernal, R.A. MitCHAP-60 and hereditary spastic paraplegia SPG-13 arise from an inactive hsp60 chaperonin that fails to fold the ATP synthase beta-subunit (2019), Sci. Rep., 9, 12300.